N(6),N(6)-dimethyl-L-lysyl(36)-[histone H3] + S-adenosyl-L-methionine = N(6),N(6),N(6)-trimethyl-L-lysyl(36)-[histone H3] + S-adenosyl-L-homocysteine + H(+)
Rhea reaction RHEA:60320

Left side:
- N(6),N(6)-dimethyl-L-lysyl(36)-[histone H3]: GENERIC:9787; reactive part N(6),N(6)-dimethyl-L-lysine residue (CHEBI:61976, position 36)
- S-adenosyl-L-methionine [S-adenosyl-L-methionine zwitterion]: CHEBI:59789; formula C15H23N6O5S, charge 1; SMILES C[S+](CC[C@H]([NH3+])C(=O)[O-])C[C@H]1O[C@@H](n2cnc3c(N)ncnc32)[C@H](O)[C@@H]1O
Right side:
- N(6),N(6),N(6)-trimethyl-L-lysyl(36)-[histone H3]: GENERIC:15536; reactive part N(6),N(6),N(6)-trimethyl-L-lysine residue (CHEBI:61961, position 36)
- S-adenosyl-L-homocysteine [S-adenosyl-L-homocysteine zwitterion]: CHEBI:57856; formula C14H20N6O5S, charge 0; SMILES Nc1ncnc2c1ncn2[C@@H]1O[C@H](CSCC[C@H]([NH3+])C(=O)[O-])[C@@H](O)[C@H]1O
- H(+) [hydron]: CHEBI:15378; formula H, charge 1; SMILES [H+]
Reaction SMILES (left to right): *N[C@@H](CCCC[NH+](C)C)C(*)=O.C[S+](CC[C@H]([NH3+])C(=O)[O-])C[C@H]1O[C@@H](N2C=NC3=C2N=CN=C3N)[C@H](O)[C@@H]1O>>*N[C@@H](CCCC[N+](C)(C)C)C(*)=O.NC1=NC=NC2=C1N=CN2[C@@H]1O[C@H](CSCC[C@H]([NH3+])C(=O)[O-])[C@@H](O)[C@H]1O.[H+]
Status: approved, chemically balanced.
Cross-references: MetaCyc RXN-20613
Comment: RHEA:60320 part of RHEA:60324
Specific form of: N(6),N(6)-dimethyl-L-lysyl-[histone] + S-adenosyl-L-methionine = N(6),N(6),N(6)-trimethyl-L-lysyl-[histone] + S-adenosyl-L-homocysteine + H(+) (RHEA:21840)

Enzymes curated in Swiss-Prot (1 proteins, 1 organisms):
- Arabidopsis thaliana (Mouse-ear cress): ASHH2, Histone-lysine N-methyltransferase ASHH2 (Q2LAE1)

Literature: PMID:22266761, PMID:15798214, PMID:19332550
